RFU1 (SGD:S000004063)
Organism: Saccharomyces cerevisiae S288C
Type: Gene Ontology causal activity model

Annotated activities:
- RFU1 has enzyme inhibitor activity; input DOA4 [direct assay: PMID 19410548]
- RFU1 acts in ubiquitin recycling [mutant phenotype: PMID 19410548]
Other statements:
- RFU1 (located in endosome) [high throughput direct assay: PMID 14562095]